Rab27a (MGI:MGI:1861441)
GO-CAM causal activity model. Organism: Mus musculus.

Annotated activities:
- Rab27a acts causally upstream of or within blood coagulation [mutant phenotype: PMID 10859366]
- Rab27a acts causally upstream of or within vesicle-mediated transport [mutant phenotype: PMID 10859366]
- Rab27a acts causally upstream of or within cytotoxic T cell degranulation [mutant phenotype: PMID 11266473]
- Rab27a acts causally upstream of or within melanosome transport [mutant phenotype: PMID 11266473]
- Rab27a acts causally upstream of or within pigment granule transport [mutant phenotype: PMID 15572405]
- Rab27a acts causally upstream of or within pigmentation [mutant phenotype: PMID 2379821]
- Rab27a acts causally upstream of or within natural killer cell degranulation [mutant phenotype: PMID 11266473]
- Rab27a acts causally upstream of or within melanocyte differentiation [mutant phenotype: PMID 2379821]
- Rab27a acts causally upstream of or within pigment granule localization [mutant phenotype: PMID 15572405]
- Rab27a has myosin V binding; input Myo5a [physical interaction: PMID 11266470]
- Rab27a has protein binding; input Sytl3 [physical interaction: PMID 12590134]
- Rab27a has protein binding; input Myo5a [physical interaction: PMID 14730011]
- Rab27a has protein binding; input Sytl4 [physical interaction: PMID 12590134]
- Rab27a has protein binding; input Myrip [physical interaction: PMID 12590134]
- Rab27a has protein binding; input Sytl5 [physical interaction: PMID 12590134]
- Rab27a has protein binding; input Sytl1 [physical interaction: PMID 12590134]
- Rab27a has protein binding; input Rph3al [physical interaction: PMID 12578829]
Other statements:
- Rab27a (located in Golgi apparatus) [direct assay: PMID 14724135]
- Rab27a (located in intracellular anatomical structure) [sequence similarity: PMID 10859366]
- Rab27a (located in melanosome) [direct assay: PMID 22275436]
- Rab27a (located in secretory granule) [mutant phenotype: PMID 11266473]